Organism: Pseudoalteromonas atlantica (strain T6c / ATCC BAA-1087)

Sub-pathway: 5-aminolevulinate from L-glutamyl-tRNA(Glu)
Step 1 of 2: Glutamyl-tRNA reductase, gene hemA (Patl_2564), UniProt Q15SQ8, EC 1.2.1.70
  (S)-4-amino-5-oxopentanoate + tRNA(Glu) + NADP(+) = L-glutamyl-tRNA(Glu) + NADPH + H(+) [RHEA:12344]
  Evidence for the pathway: by sequence model
Step 2 of 2: Glutamate-1-semialdehyde 2,1-aminomutase, gene hemL (Patl_0495), UniProt Q15YL3, EC 5.4.3.8
  (S)-4-amino-5-oxopentanoate = 5-aminolevulinate [RHEA:14265]
  Cofactors: pyridoxal 5'-phosphate
  Location: Cytoplasm
  Evidence for the pathway: by sequence model

Sub-pathway: coproporphyrinogen-III from 5-aminolevulinate
Step 2 of 4: Porphobilinogen deaminase, gene hemC (Patl_0342), UniProt Q15Z15, EC 2.5.1.61
  4 porphobilinogen + H2O = hydroxymethylbilane + 4 NH4(+) [RHEA:13185]
  Cofactors: dipyrromethane
  Function: Tetrapolymerization of the monopyrrole PBG into the hydroxymethylbilane pre-uroporphyrinogen in several discrete steps.
  Evidence for the pathway: by sequence model
Step 4 of 4: Uroporphyrinogen decarboxylase, gene hemE (Patl_0245), UniProt Q15ZB1, EC 4.1.1.37
  uroporphyrinogen III + 4 H(+) = coproporphyrinogen III + 4 CO2 [RHEA:19865]
  Location: Cytoplasm
  Function: Catalyzes the decarboxylation of four acetate groups of uroporphyrinogen-III to yield coproporphyrinogen-III.
  Evidence for the pathway: by sequence model

Pathway: protoporphyrin-IX biosynthesis (porphyrin-containing compound metabolism) in Pseudoalteromonas atlantica (strain T6c / ATCC BAA-1087).
